# T-cell lymphoma
Organism: Homo sapiens
Source: CancerGeneCensus, tumour types somatic

Members (2):
1. CD28, VAV1